# cyanohydrin aldehyde-lyase (cyanide-forming)
KEGG reaction R01409

## Equation
Cyanohydrin <=> Cyanide ion + Aldehyde

## Compounds
  Aldehyde (C00071, CHOR)
  Cyanide ion (C00177, CN)
  Cyanohydrin (C05712, C2HNOR2)

## Substrate-product pairs
  Cyanide ion / Cyanohydrin (RC02852)

## Enzymes
  (R)-mandelonitrile lyase (EC 4.1.2.10)
  hydroxymandelonitrile lyase (EC 4.1.2.11)
  (S)-hydroxynitrile lyase (EC 4.1.2.47)

## Orthologs
  (R)-mandelonitrile lyase (MDL3, K08248): Arabidopsis AT1G73050
  hydroxymandelonitrile lyase (K08249)
  (S)-hydroxynitrile lyase (HNL, K13033)

## Comment
  general reaction

## Cross-references
  RHEA: 56591
